Curated chemical-gene interactions, Comparative Toxicogenomics Database
Organism: Oncorhynchus mykiss

The compound results in decreased activity of protein:
- CAT (PMID 33380213)

Effects on cell and tissue processes:
- the compound results in increased DNA modification, in Gills (PMID 33380213)
- the compound results in increased DNA modification, in Hepatocytes (PMID 33380213)
- [the compound results in increased DNA modification] which results in increased abundance of 8-Hydroxy-2'-Deoxyguanosine, in Hepatocytes (PMID 33380213)
- [the compound results in increased DNA modification] which results in increased abundance of 8-Hydroxy-2'-Deoxyguanosine, in Gills (PMID 33380213)
- the compound affects glutathione metabolic process, in Gills (PMID 33380213)
- [the compound affects glutathione metabolic process] which affects the abundance of Glutathione, in Liver (PMID 33380213)
- [the compound affects glutathione metabolic process] which results in decreased abundance of Glutathione, in Gills (PMID 33380213)
- the compound results in increased inflammatory response, in Gills (PMID 33380213)
- the compound results in increased lipid oxidation, in Liver (PMID 33380213)
- the compound results in increased lipid oxidation, in Gills (PMID 33380213)
- [the compound results in increased lipid oxidation] which results in increased abundance of Malondialdehyde, in Liver (PMID 33380213)
- [the compound results in increased lipid oxidation] which results in increased abundance of Malondialdehyde, in Gills (PMID 33380213)
- the compound results in increased necrotic cell death, in Hepatocytes (PMID 33380213)
- the compound affects superoxide dismutase activity, in Liver (PMID 33380213)

Compound: Linuron (MeSH D008044)
